Oxidative phosphorylation in Anopheles gambiae (African malaria mosquito)

Class: Energy metabolism

Member: Cytochrome c oxidase subunit 1, gene COI, UniProt P34838, EC 7.1.1.9
  4 Fe(II)-[cytochrome c] + O2 + 8 H(+)(in) => 4 Fe(III)-[cytochrome c] + 2 H2O + 4 H(+)(out) [RHEA:11436]
  Cofactors: heme, Cu cation
  Location: Mitochondrion inner membrane; Multi-pass membrane protein
  Function: Component of the cytochrome c oxidase, the last enzyme in the mitochondrial electron transport chain which drives oxidative phosphorylation. The respiratory chain contains 3 multisubunit complexes succinate dehydrogenase (complex II, CII), ubiquinol-cytochrome c oxidoreductase (cytochrome b-c1 complex, complex III, CIII) and cytochrome c oxidase (complex IV, CIV), that cooperate to transfer electrons derived from NADH and succinate to molecular oxygen, creating an electrochemical gradient over the inner membrane that drives transmembrane transport and the ATP synthase. Cytochrome c oxidase is the component of the respiratory chain that catalyzes the reduction of oxygen to water. Electrons originating from reduced cytochrome c in the intermembrane space (IMS) are transferred via the dinuclear copper A center (CU(A)) of subunit 2 and heme A of subunit 1 to the active site in subunit 1, a binuclear center (BNC) formed by heme A3 and copper B (CU(B)). The BNC reduces molecular oxygen to 2 water molecules using 4 electrons from cytochrome c in the IMS and 4 protons from the mitochondrial matrix.
  Evidence for the pathway: by similarity
